RNF167: pathway-derived functional interactions
Reactome functional interaction network. Organism: Homo sapiens.

RNF167 is acted on by [expression control] BRCA1, ETS1.